Arginine and proline metabolism; rn00332 Carbapenem biosynthesis; rn01110 Biosynthesis of secondary metabolites in Acinetobacter baumannii ATCC 19606 = CIP 70.34 = JCM 6841
Subsystem of Curated model of A. baumannii ATCC 19606 (BioModels MODEL2406250008), a genome-scale metabolic model of Acinetobacter baumannii ATCC 19606 = CIP 70.34 = JCM 6841. It holds 1 reaction and 1 gene.

1. L-proline:(acceptor) oxidoreductase, EC 1.5.-.-
   L-Proline + FAD -> (S)-1-Pyrroline-5-carboxylate + FADH2  (cytoplasm)
   Genes: PROKKA_03130